Reaction: 6-sulfo-D-quinovose,2-oxoglutarate:oxygen oxidoreductase (sulfite-forming)
KEGG reaction R13698

Equation:
Sulfoquinovose + Oxygen + 2-Oxoglutarate <=> 6-Dehydro-D-glucose + HSO3- + Succinate + CO2 + H+

Substrate-product pairs:
* Sulfoquinovose / 6-Dehydro-D-glucose (RC03604)
